K01797
KEGG ortholog K01797

[Functional classification]
* Enzymes > 5. Isomerases > 5.1  Racemases and epimerases > 5.1.99  Acting on other compounds > 5.1.99.-
